sulfinosuccinate (cpd33933) in ModelSEED biochemistry

formula C4H3O6S, charge -3, mass 179.124; SMILES O=C([O-])CC(C(=O)[O-])S(=O)[O-]; InChIKey MJRPJEOIZLZATH-UHFFFAOYSA-K

MetaCyc CPD-17260

Formed in:
- O2 + malic acid, 2-thio- => H+ + sulfinosuccinate (rxn48387)
Consumed in:
- H2O + sulfinosuccinate <=> Succinate + Sulfite (rxn42044)